Trehalose Degradation
Source: PathBank, through Pathway Commons. Organism: Homo sapiens.
Genes (10): ATP1A1, ATP1A2, ATP1A3, ATP1A4, ATP1B1, ATP1B2, ATP1B3, FXYD2, GCK, TREH
Small molecules (4): alpha,alpha-trehalose; alpha-D-glucose; beta-D-glucose; beta-D-glucose 6-phosphate
Pathway Commons derived these pairs by rule from the database's reactions. Any PMIDs belong to those reactions, and may not test the pair.

Network:
- TREH catalyses a step that precedes the step catalysed by GCK.
- beta-D-glucose is consumed under control of GCK.
- alpha,alpha-trehalose is consumed under control of TREH [PMID 1697585, 3227291, 4737205, 5104075, 6466686, 9427547 and 1 more].
- beta-D-glucose is used to produce beta-D-glucose 6-phosphate.
- alpha,alpha-trehalose is used to produce beta-D-glucose; alpha-D-glucose [PMID 1697585, 3227291, 4737205, 5104075, 6466686, 9427547].
- GCK controls production of beta-D-glucose 6-phosphate.
- TREH controls production of beta-D-glucose [PMID 9427547]; alpha-D-glucose [PMID 1697585, 3227291, 4737205, 5104075, 6466686, 9427547].
- Found in complexes with one another: ATP1A1, ATP1A2, ATP1A3, ATP1A4, ATP1B1, ATP1B2, ATP1B3, FXYD2 [PMID 14681455, 18075585, 19542013, 21228272, 25772291, 35803952 and 1 more].